MT1G (metallothionein 1G)
Signalling relations curated in SPIKE. Organism: Homo sapiens.

Interacts with: SPINK7 (Y2H) [PMID 17145710]